N-(4-aminobutyl)-5-chloro-2-naphthalenesulfonamide
Mus musculus, Comparative Toxicogenomics Database, MeSH C033772

Interactions in context:
- N-(4-aminobutyl)-5-chloro-2-naphthalenesulfonamide inhibits the reaction [ferric ammonium citrate results in increased cleavage of CASP3 protein] (PMID 27481217)
- N-(4-aminobutyl)-5-chloro-2-naphthalenesulfonamide inhibits the reaction [ferric ammonium citrate results in decreased phosphorylation of DNM1L protein] (PMID 27481217)
- N-(4-aminobutyl)-5-chloro-2-naphthalenesulfonamide affects the reaction [PDK1 protein affects the abundance of Cyclic AMP] (PMID 28887310)

Effects on cell and tissue processes:
- N-(4-aminobutyl)-5-chloro-2-naphthalenesulfonamide inhibits the reaction [ferric ammonium citrate results in increased mitochondrial fragmentation involved in apoptotic process], in Hippocampus, Neurons, Cell Line (PMID 27481217)
- N-(4-aminobutyl)-5-chloro-2-naphthalenesulfonamide inhibits the reaction [ferric ammonium citrate results in increased positive regulation of neuron apoptotic process], in Hippocampus, Neurons, Cell Line (PMID 27481217)
- N-(4-aminobutyl)-5-chloro-2-naphthalenesulfonamide inhibits the reaction [ferric ammonium citrate results in increased positive regulation of phosphoprotein phosphatase activity], in Hippocampus, Neurons, Cell Line (PMID 27481217)
